Organism: Homo sapiens

Regulation collected from pathway and interaction resources:
1. AR (Androgen receptor) regulates transcription of [this gene product] [HTRIdb; PMID 20610535]
2. Small molecules without a cited paper, each acts on [this gene product]: 137278711, 138611145 [CancerDrugsDB]

Intercellular roles and location: cell surface, intracellular, plasma membrane, plasma membrane transmembrane, transmembrane

Target: GPM6B
Identifier: Q13491
Protein name: Neuronal membrane glycoprotein M6-b